# Prop1 (paired like homeodomain factor 1)

Organism: Mus musculus
Source: TRRUST v2
Content: regulatory links found by sentence-based text mining and checked by hand

Activated targets (2):
- Fshb (follicle stimulating hormone beta): PMID 17445765
- Notch2 (notch 2): PMID 14732396
